Relations of Homo sapiens dimethylaminium in HumanCyc, through Pathway Commons
The pairs below are inferred automatically from reactions and complexes. Any citations are for those, not for the pair itself.

dimethylaminium is produced from N(omega),N(omega)-dimethyl-L-argininium(1+).